MAPK3
Xenopus laevis, Phospho.ELM

Substrates and sites (1):
- ttk.S (TTK protein kinase S homeolog): S844 RILGQLIGLNSPNSISRAAKN; PMID 16950116
